Nlrx1-Regulated Defense and Metabolic Responses to Aspergillus fumigatus Are Morphotype and Cell Type Specific
Nlrx1-Regulated Defense and Metabolic Responses to Aspergillus fumigatus Are Morphotype and Cell Type Specific. Bridget Kastelberg, et al. Front Immunol. 2021;12:749504. PMC8591139, F6

Simplified, working models for metabolic responses to conidia and hyphae in airway epithelial cells and their dependency on Nlrx1. (A) Simplified representation of glycolysis, the pentose phosphate pathway, oxidative phosphorylation, ROS, and superoxide production. Modulation of these pathway in response to (B) conidia and (D) hyphae by wild-type cells. Relative modulation of these pathways in response to (C) conidia and (E) hyphae by Nlrx1-deficient cells in comparison to wild type.
